MNXR102351: Phosphatidate phosphatase (16:0/18:1(11Z))

Reaction: 1,2-Diacyl-sn-glycerol (1-hexadecanoyl,2-(11Z)-octadecenoyl, 16:0/18:1(11Z)) + phosphate = 1-hexadecanoyl,2-(11Z)-octadecenoyl-sn-glycerol 3-phosphate + H2O
Not balanced or not checked.
Compounds:
- 1,2-Diacyl-sn-glycerol (1-hexadecanoyl,2-(11Z)-octadecenoyl, 16:0/18:1(11Z)) (MNXM145578; biggM:12dgr16018111Z)
- phosphate (MNXM9; chebi:43474), HO4P, charge -2, SMILES [H]OP(=O)([O-])[O-]
- 1-hexadecanoyl,2-(11Z)-octadecenoyl-sn-glycerol 3-phosphate (MNXM145834; biggM:pa16018111Z)
- H2O (WATER; mnx:WATER), H2O, charge 0, SMILES [H]O[H]

The same reaction in each source database:
- BiGG PAPA16018111Z (Phosphatidate phosphatase (16:0/18:1(11Z))): Phosphate + 1,2-Diacyl-sn-glycerol (1-hexadecanoyl,2-(11Z)-octadecenoyl, 16:0/18:1(11Z)) = H2O H2O + 1-hexadecanoyl,2-(11Z)-octadecenoyl-sn-glycerol 3-phosphate
- ModelSEED rxn34995 (phosphatidate phosphatase (16:0/18:1(11Z)); R_PAPA16018111Z): H2O + 1-hexadecanoyl,2-(11Z)-octadecenoyl-sn-glycerol 3-phosphate = Phosphate + 1,2-Diacyl-sn-glycerol (1-hexadecanoyl,2-(11Z)-octadecenoyl, 16:0/18:1(11Z))
